3-(2,4-dichloro-5-methoxyphenyl)-2-sulfanyl-4(3H)-quinazolinone
Chlorocebus aethiops, Comparative Toxicogenomics Database, MeSH C549041

3-(2,4-dichloro-5-methoxyphenyl)-2-sulfanyl-4(3H)-quinazolinone results in decreased activity of protein:
- DNM1L (PMID 18267088)

Effects on cell and tissue processes:
- [3-(2,4-dichloro-5-methoxyphenyl)-2-sulfanyl-4(3H)-quinazolinone results in decreased activity of DNM1L protein] which results in increased negative regulation of mitochondrial fission, in Kidney, Fibroblasts, Cell Line (PMID 18267088)
- 3-(2,4-dichloro-5-methoxyphenyl)-2-sulfanyl-4(3H)-quinazolinone results in increased negative regulation of mitochondrial fission, in Kidney, Fibroblasts, Cell Line (PMID 18267088)
- DNM1L protein inhibits the reaction [3-(2,4-dichloro-5-methoxyphenyl)-2-sulfanyl-4(3H)-quinazolinone results in increased negative regulation of mitochondrial fission], in Kidney, Fibroblasts, Cell Line (PMID 18267088)
- 3-(2,4-dichloro-5-methoxyphenyl)-2-sulfanyl-4(3H)-quinazolinone inhibits the reaction [Staurosporine results in increased positive regulation of mitochondrial fission], in Kidney, Fibroblasts, Cell Line (PMID 18267088)
